Curated chemical-gene interactions, Comparative Toxicogenomics Database
Organism: Homo sapiens

The compound results in decreased expression of mRNA:
- KRT13, KRT16, KRT5 (PMID 7505756)

The compound results in increased expression of protein:
- KRT19, KRT7, KRT8 (PMID 7505756)

The compound results in decreased expression of protein:
- KRT16 (PMID 7505756)

The compound results in increased expression of mRNA:
- KRT19 (PMID 7505756)

Compound: ethyl-p-((E)-2-(5,6,7,8-tetrahydro-5,5,8,8-tetramethyl-2-naphthyl)-1-propenyl)benzoic acid (MeSH C034814)
